Protein: Gria4 (glutamate ionotropic receptor AMPA type subunit 4)
Species: Rattus norvegicus
Database: PhosphoSitePlus regulatory sites
Protein type: Channel, ligand-gated; Membrane protein, integral; Membrane protein, multi-pass
UniProt: P19493

Modified sites with a known effect (1):
- S862 phosphorylation: TRNKARLsITGSVGE | function: receptor internalization, altered; intracellular localization | PMID 12536214
